The Artificial Membrane Transport Metabolon (MTM) Family (TC 1.D.257)

Transporter Classification Database family. Class 1: Channels/Pores; subclass 1.D: Non-Ribosomally Synthesized Channels.

The Artificial Membrane Transport Metabolon (MTM) Family The term 'membrane transport metabolon' refers to the physical association of membrane transporters with enzymes that metabolize the transported substrates. In naturally evolved systems, physiological relevance of coupling transport with sequential enzymatic reactions resides, for instance, in faster turnover rates, protection of substrates from competing pathways or shielding the cellular environment from toxic compounds. Such underlying principles offer attractive possibilities for metabolic engineering approaches and concepts for constructing artificial transporter-enzyme complexes are recently being developed. Oreb 2020 presented a minireview describing the modes of substrate channeling across biological membranes and design principles for artificial transport metabolons.